One subsystem of Ankrah2021 - Genome scale metabolic model of Drosophila gut microbe Acetobacter fabarum (BioModels MODEL2002040002), a genome-scale metabolic model of Acetobacter fabarum: 7 reactions and 2 genes.

1. Beta-ketoacyl-ACP synthase (2), EC 2.3.1.180
   Acetyl-CoA + H+ + Malonyl-[acyl-carrier protein] => Acetoacetyl-ACP + CO2 + CoA  (cytoplasm)
   Genes: HK20_11550

2. 3-hydroxyacyl-CoA dehydratase (3-hydroxybutanoyl-CoA), EC 4.2.1.55, 4.2.1.150, 4.2.1.17
   (S)-3-Hydroxybutanoyl-CoA <=> Crotonoyl-CoA + H2O  (cytoplasm)
   Genes: HK20_04925

3. 3-hydroxyacyl-CoA dehydratase (3-hydroxyoctanoyl-CoA), EC 4.2.1.74, 4.2.1.17
   (S)-3-Hydroxyoctanoyl-CoA <=> H2O + Trans-Oct-2-enoyl-CoA  (cytoplasm)
   Genes: HK20_04925

4. 3-hydroxyacyl-CoA dehydratase (3-hydroxydecanoyl-CoA), EC 4.2.1.74, 4.2.1.17
   (S)-3-Hydroxydecanoyl-CoA <=> Trans-Dec-2-enoyl-CoA + H2O  (cytoplasm)
   Genes: HK20_04925

5. 3-hydroxyacyl-CoA dehydratase (3-hydroxydodecanoyl-CoA), EC 4.2.1.74, 4.2.1.17
   (S)-3-Hydroxydodecanoyl-CoA <=> Trans-Dodec-2-enoyl-CoA + H2O  (cytoplasm)
   Genes: HK20_04925

6. 3-hydroxyacyl-CoA dehydratase (3-hydroxytetradecanoyl-CoA), EC 4.2.1.74, 4.2.1.17
   (S)-3-Hydroxytetradecanoyl-CoA <=> H2O + Trans-Tetradec-2-enoyl-CoA  (cytoplasm)
   Genes: HK20_04925

7. 3-hydroxyacyl-CoA dehydratase (3-hydroxyhexadecanoyl-CoA), EC 4.2.1.74, 4.2.1.17
   (S)-3-Hydroxyhexadecanoyl-CoA <=> H2O + Trans-Hexadec-2-enoyl-CoA  (cytoplasm)
   Genes: HK20_04925

Genes: HK20_11550, HK20_04925

Subsystem: Membrane Lipid Metabolism